Candidate Homo sapiens genes, from OCR of the figure and alias matching: TLR4, TLR3, TRAF6, MYD88, SYK, SRC, PDK1

Caption: Putative inhibitory pathway of the Cp-BF-mediated anti-inflammatory response.
Paper: IKKβ-Targeted Anti-Inflammatory Activities of a Butanol Fraction of Artificially Cultivated Cordyceps pruinosa Fruit Bodies. Han Gyung Kim, et al. Evid Based Complement Alternat Med. 2014;2014:562467. PMC4123572, F6
Pathway figure: Putative inhibitory pathway of the Cp-BF-mediated anti-inflammatory response
